Mitochondrial fatty acid beta-oxidation in Mus musculus (Mouse)

Class: Lipid metabolism

Member: Long-chain specific acyl-CoA dehydrogenase, mitochondrial, gene Acadl, UniProt P51174, EC 1.3.8.8, 1.3.8.7
  a long-chain 2,3-saturated fatty acyl-CoA + oxidized [electron-transfer flavoprotein] + H(+) => a long-chain (2E)-enoyl-CoA + reduced [electron-transfer flavoprotein] [RHEA:17721] PMID:9861014
  a medium-chain 2,3-saturated fatty acyl-CoA + oxidized [electron-transfer flavoprotein] + H(+) => a medium-chain (2E)-enoyl-CoA + reduced [electron-transfer flavoprotein] [RHEA:14477]
  docosanoyl-CoA + oxidized [electron-transfer flavoprotein] + H(+) => (2E)-docosenoyl-CoA + reduced [electron-transfer flavoprotein] [RHEA:47228]
  eicosanoyl-CoA + oxidized [electron-transfer flavoprotein] + H(+) => (2E)-eicosenoyl-CoA + reduced [electron-transfer flavoprotein] [RHEA:47236]
  octadecanoyl-CoA + oxidized [electron-transfer flavoprotein] + H(+) => (2E)-octadecenoyl-CoA + reduced [electron-transfer flavoprotein] [RHEA:47240]
  oxidized [electron-transfer flavoprotein] + hexadecanoyl-CoA + H(+) => (2E)-hexadecenoyl-CoA + reduced [electron-transfer flavoprotein] [RHEA:43448] PMID:9861014
  tetradecanoyl-CoA + oxidized [electron-transfer flavoprotein] + H(+) => (2E)-tetradecenoyl-CoA + reduced [electron-transfer flavoprotein] [RHEA:47316]
  dodecanoyl-CoA + oxidized [electron-transfer flavoprotein] + H(+) => (2E)-dodecenoyl-CoA + reduced [electron-transfer flavoprotein] [RHEA:47296]
  decanoyl-CoA + oxidized [electron-transfer flavoprotein] + H(+) => (2E)-decenoyl-CoA + reduced [electron-transfer flavoprotein] [RHEA:48176]
  octanoyl-CoA + oxidized [electron-transfer flavoprotein] + H(+) => (2E)-octenoyl-CoA + reduced [electron-transfer flavoprotein] [RHEA:48180]
  hexanoyl-CoA + oxidized [electron-transfer flavoprotein] + H(+) => (2E)-hexenoyl-CoA + reduced [electron-transfer flavoprotein] [RHEA:43464]
  (5E)-tetradecenoyl-CoA + oxidized [electron-transfer flavoprotein] + H(+) => (2E,5E)-tetradecadienoyl-CoA + reduced [electron-transfer flavoprotein] [RHEA:49828]
  (11Z)-octadecenoyl-CoA + oxidized [electron-transfer flavoprotein] + H(+) => (2E,11Z)-octadecadienoyl-CoA + reduced [electron-transfer flavoprotein] [RHEA:83023]
  (9Z)-hexadecenoyl-CoA + oxidized [electron-transfer flavoprotein] + H(+) => (2E,9Z)-hexadecadienoyl-CoA + reduced [electron-transfer flavoprotein] [RHEA:47304]
  (7Z)-tetradecenoyl-CoA + oxidized [electron-transfer flavoprotein] + H(+) => (2E,7Z)-tetradecadienoyl-CoA + reduced [electron-transfer flavoprotein] [RHEA:82939]
  (5Z)-dodecenoyl-CoA + oxidized [electron-transfer flavoprotein] + H(+) => (2E,5Z)-dodecadienoyl-CoA + reduced [electron-transfer flavoprotein] [RHEA:82951]
  (13Z)-docosenoyl-CoA + oxidized [electron-transfer flavoprotein] + H(+) => (2E,13Z)-docosadienoyl-CoA + reduced [electron-transfer flavoprotein] [RHEA:83051]
  (11Z)-eicosenoyl-CoA + oxidized [electron-transfer flavoprotein] + H(+) => (2E,11Z)-eicosadienoyl-CoA + reduced [electron-transfer flavoprotein] [RHEA:83055]
  oxidized [electron-transfer flavoprotein] + (9Z)-octadecenoyl-CoA + H(+) => (2E,9Z)-octadecadienoyl-CoA + reduced [electron-transfer flavoprotein] [RHEA:47300]
  (7Z)-hexadecenoyl-CoA + oxidized [electron-transfer flavoprotein] + H(+) => (2E,7Z)-hexadecadienoyl-CoA + reduced [electron-transfer flavoprotein] [RHEA:47432]
  (5Z)-tetradecenoyl-CoA + oxidized [electron-transfer flavoprotein] + H(+) => (2E,5Z)-tetradecadienoyl-CoA + reduced [electron-transfer flavoprotein] [RHEA:47448]
  (6Z)-hexadecenoyl-CoA + oxidized [electron-transfer flavoprotein] + H(+) => (2E,6Z)-hexadecadienoyl-CoA + reduced [electron-transfer flavoprotein] [RHEA:83155]
  (4Z)-tetradecenoyl-CoA + oxidized [electron-transfer flavoprotein] + H(+) => (2E,4Z)-tetradecadienoyl-CoA + reduced [electron-transfer flavoprotein] [RHEA:83159]
  (6Z)-octadecenoyl-CoA + oxidized [electron-transfer flavoprotein] + H(+) => (2E,6Z)-octadecadienoyl-CoA + reduced [electron-transfer flavoprotein] [RHEA:83207]
  (4Z)-hexadecenoyl-CoA + oxidized [electron-transfer flavoprotein] + H(+) => (2E,4Z)-hexadecadienoyl-CoA + reduced [electron-transfer flavoprotein] [RHEA:83223]
  (11Z)-docosenoyl-CoA(4-) + oxidized [electron-transfer flavoprotein] + H(+) => (2E,11Z)-docosadienoyl-CoA + reduced [electron-transfer flavoprotein] [RHEA:83291]
  (9Z)-eicosenoyl-CoA + oxidized [electron-transfer flavoprotein] + H(+) => (2E,9Z)-eicosadienoyl-CoA + reduced [electron-transfer flavoprotein] [RHEA:83335]
  (7Z)-octadecenoyl-CoA + oxidized [electron-transfer flavoprotein] + H(+) => (2E,7Z)-octadecadienoyl-CoA + reduced [electron-transfer flavoprotein] [RHEA:83371]
  (5Z)-hexadecenoyl-CoA + oxidized [electron-transfer flavoprotein] + H(+) => (2E,5Z)-hexadecadienoyl-CoA + reduced [electron-transfer flavoprotein] [RHEA:83387]
  (9Z,12Z)-octadecadienoyl-CoA + oxidized [electron-transfer flavoprotein] + H(+) => (2E,9Z,12Z)-octadecatrienoyl-CoA + reduced [electron-transfer flavoprotein] [RHEA:48188]
  (7Z,10Z)-hexadecadienoyl-CoA + oxidized [electron-transfer flavoprotein] + H(+) => (2E,7Z,10Z)-hexadecatrienoyl-CoA + reduced [electron-transfer flavoprotein] [RHEA:84463]
  (5Z,8Z)-tetradecadienoyl-CoA + oxidized [electron-transfer flavoprotein] + H(+) => (2E,5Z,8Z)-tetradecatrienoyl-CoA + reduced [electron-transfer flavoprotein] [RHEA:84467]
  (6Z)-dodecenoyl-CoA + oxidized [electron-transfer flavoprotein] + H(+) => (2E,6Z)-dodecadienoyl-CoA + reduced [electron-transfer flavoprotein] [RHEA:84471]
  (4Z)-decenoyl-CoA(4-) + oxidized [electron-transfer flavoprotein] + H(+) => (2E,4Z)-decadienoyl-CoA + reduced [electron-transfer flavoprotein] [RHEA:84475]
  (9Z,12Z,15Z)-octadecatrienoyl-CoA + oxidized [electron-transfer flavoprotein] + H(+) => (2E,9Z,12Z,15Z)-octadecatetraenoyl-CoA + reduced [electron-transfer flavoprotein] [RHEA:84595]
  (7Z,10Z,13Z)-hexadecatrienoyl-CoA + oxidized [electron-transfer flavoprotein] + H(+) => (2E,7Z,10Z,13Z)-hexadecatetraenoyl-CoA + reduced [electron-transfer flavoprotein] [RHEA:84599]
  (5Z,8Z,11Z)-tetradecatrienoyl-CoA + oxidized [electron-transfer flavoprotein] + H(+) => (2E,5Z,8Z,11Z)-tetradecatetraenoyl-CoA + reduced [electron-transfer flavoprotein] [RHEA:84603]
  (6Z,9Z)-dodecadienoyl-CoA + oxidized [electron-transfer flavoprotein] + H(+) => (2E,6Z,9Z)-dodecatrienoyl-CoA + reduced [electron-transfer flavoprotein] [RHEA:84607]
  (4Z,7Z)-decadienoyl-CoA + oxidized [electron-transfer flavoprotein] + H(+) => (2E,4Z,7Z)-decatrienoyl-CoA + reduced [electron-transfer flavoprotein] [RHEA:84611]
  (6Z,9Z,12Z)-octadecatrienoyl-CoA + oxidized [electron-transfer flavoprotein] + H(+) => (2E,6Z,9Z,12Z)-octadecatetraenoyl-CoA + reduced [electron-transfer flavoprotein] [RHEA:84619]
  (4Z,7Z,10Z)-hexadecatrienoyl-CoA + oxidized [electron-transfer flavoprotein] + H(+) => (2E,4Z,7Z,10Z)-hexadecatetraenoyl-CoA + reduced [electron-transfer flavoprotein] [RHEA:84623]
  (6Z,9Z,12Z,15Z)-octadecatetraenoyl-CoA + oxidized [electron-transfer flavoprotein] + H(+) => (2E,6Z,9Z,12Z,15Z)-octadecapentaenoyl-CoA + reduced [electron-transfer flavoprotein] [RHEA:85107]
  (4Z,7Z,10Z,13Z)-hexadecatetraenoyl-CoA + oxidized [electron-transfer flavoprotein] + H(+) => (2E,4Z,7Z,10Z,13Z)-hexadecapentaenoyl-CoA + reduced [electron-transfer flavoprotein] [RHEA:85123]
  Cofactors: FAD
  Location: Mitochondrion matrix
  Function: Catalyzes the first of the four reactions of the mitochondrial fatty acid beta-oxidation (FAO) pathway, which consists in the proR-proR stereospecific alpha, beta-dehydrogenation of fatty acyl-CoA thioesters using the electron transfer flavoprotein (ETF) as their physiologic electron acceptor, resulting in the formation of trans-2-enoyl-CoA ((2E)-enoyl-CoA). The mitochondrial FAO pathway is the major energy-producing process in tissues and is performed through cycles of four consecutive reactions. Each FAO cycle shortens the fatty acyl-CoA by two carbons, yielding one acetyl-CoA (for the citric acid cycle), one FADH(2), and one NADH (which donate electrons to the respiratory chain for ATP production) (By similarity). Among the different mitochondrial acyl-CoA dehydrogenases, long-chain specific acyl-CoA dehydrogenase activity overlaps with that of ACADV and ACAD9, acting on saturated and unsaturated acyl-CoAs with 6 to 24 carbons with a preference for 8 to 18 carbons long primary chains (PubMed:9861014). Can use (4Z,7Z,10Z,13Z,16Z,19Z)-docosahexaenoate as substrate in vitro (which is not primarily used for energy but mainly beta-oxidized in the peroxisomes). In addition, based on its established catalytic mechanism, and combined genetic interaction or mutant phenotype evidence, it is predicted to act also on substrates that have not been tested experimentally but are metabolized by mitochondrial FAO, including long-chain unsaturated fatty acids such as linoleate (9Z,12Z-octadecadienoate), linolenate (9Z,12Z,15Z-octadecatrienoate), and others. Plays a primary role in FAO in tissues where it is the main long-chain ACAD expressed. Probably responsible for beta-oxidation of bulky substrates including branched chain fatty acyl-CoAs and sterol derivatives thanks to its enlarged substrate-binding cavity (By similarity).
  Evidence for the pathway: experimental (PMID:9861014)
Member: Medium-chain specific acyl-CoA dehydrogenase, mitochondrial, gene Acadm, UniProt P45952, EC 1.3.8.7
  a medium-chain 2,3-saturated fatty acyl-CoA + oxidized [electron-transfer flavoprotein] + H(+) => a medium-chain (2E)-enoyl-CoA + reduced [electron-transfer flavoprotein] [RHEA:14477] PMID:16121256
  pentanoyl-CoA + oxidized [electron-transfer flavoprotein] + H(+) => (2E)-pentenoyl-CoA + reduced [electron-transfer flavoprotein] [RHEA:43456]
  hexanoyl-CoA + oxidized [electron-transfer flavoprotein] + H(+) => (2E)-hexenoyl-CoA + reduced [electron-transfer flavoprotein] [RHEA:43464]
  octanoyl-CoA + oxidized [electron-transfer flavoprotein] + H(+) => (2E)-octenoyl-CoA + reduced [electron-transfer flavoprotein] [RHEA:48180] PMID:16121256
  decanoyl-CoA + oxidized [electron-transfer flavoprotein] + H(+) => (2E)-decenoyl-CoA + reduced [electron-transfer flavoprotein] [RHEA:48176]
  dodecanoyl-CoA + oxidized [electron-transfer flavoprotein] + H(+) => (2E)-dodecenoyl-CoA + reduced [electron-transfer flavoprotein] [RHEA:47296]
  tetradecanoyl-CoA + oxidized [electron-transfer flavoprotein] + H(+) => (2E)-tetradecenoyl-CoA + reduced [electron-transfer flavoprotein] [RHEA:47316]
  oxidized [electron-transfer flavoprotein] + hexadecanoyl-CoA + H(+) => (2E)-hexadecenoyl-CoA + reduced [electron-transfer flavoprotein] [RHEA:43448] PMID:16121256
  Cofactors: FAD
  Location: Mitochondrion matrix
  Function: Medium-chain specific acyl-CoA dehydrogenase is one of the acyl-CoA dehydrogenases that catalyze the first step of mitochondrial fatty acid beta-oxidation (FAO), breaking down fatty acids into acetyl-CoA and allowing the production of energy from fats (PubMed:16121256). The first step of FAO consists in the proR-proR stereospecific alpha, beta-dehydrogenation of fatty acyl-CoA thioesters using the electron transfer flavoprotein (ETF) as their physiologic electron acceptor, resulting in the formation of trans-2-enoyl-CoA ((2E)-enoyl-CoA) (PubMed:16121256). ETF is the electron acceptor that transfers electrons to the main mitochondrial respiratory chain via ETF-ubiquinone oxidoreductase (ETF dehydrogenase) (By similarity). Among the different mitochondrial acyl-CoA dehydrogenases, medium-chain specific acyl-CoA dehydrogenase has preference for fatty acyl-CoAs with saturated 6 to 12 carbons long primary chains, making it but can also catalyze longer chains such as C14 and C16 (PubMed:16121256).
  Evidence for the pathway: experimental (PMID:16121256)
Member: Short-chain specific acyl-CoA dehydrogenase, mitochondrial, gene Acads, UniProt Q07417, EC 1.3.8.1
  a short-chain 2,3-saturated fatty acyl-CoA + oxidized [electron-transfer flavoprotein] + H(+) => a short-chain (2E)-enoyl-CoA + reduced [electron-transfer flavoprotein] [RHEA:47196]
  butanoyl-CoA + oxidized [electron-transfer flavoprotein] + H(+) => (2E)-butenoyl-CoA + reduced [electron-transfer flavoprotein] [RHEA:24004]
  pentanoyl-CoA + oxidized [electron-transfer flavoprotein] + H(+) => (2E)-pentenoyl-CoA + reduced [electron-transfer flavoprotein] [RHEA:43456]
  hexanoyl-CoA + oxidized [electron-transfer flavoprotein] + H(+) => (2E)-hexenoyl-CoA + reduced [electron-transfer flavoprotein] [RHEA:43464]
  Cofactors: FAD
  Location: Mitochondrion matrix
  Function: Short-chain specific acyl-CoA dehydrogenase is one of the acyl-CoA dehydrogenases that catalyze the first step of mitochondrial fatty acid beta-oxidation, an aerobic process breaking down fatty acids into acetyl-CoA and allowing the production of energy from fats. The first step of fatty acid beta-oxidation consists in the removal of one hydrogen from C-2 and C-3 of the straight-chain fatty acyl-CoA thioester, resulting in the formation of trans-2-enoyl-CoA. Among the different mitochondrial acyl-CoA dehydrogenases, short-chain specific acyl-CoA dehydrogenase acts specifically on acyl-CoAs with saturated 4 to 6 carbons long primary chains.
  Evidence for the pathway: by similarity
Member: Short/branched chain specific acyl-CoA dehydrogenase, mitochondrial, gene Acadsb, UniProt Q9DBL1, EC 1.3.8.1, 1.3.8.5
  a short-chain 2,3-saturated fatty acyl-CoA + oxidized [electron-transfer flavoprotein] + H(+) => a short-chain (2E)-enoyl-CoA + reduced [electron-transfer flavoprotein] [RHEA:47196]
  2-methylbutanoyl-CoA + oxidized [electron-transfer flavoprotein] + H(+) => (2E)-2-methylbut-2-enoyl-CoA + reduced [electron-transfer flavoprotein] [RHEA:43780]
  (2S)-2-methylbutanoyl-CoA + oxidized [electron-transfer flavoprotein] + H(+) => (2E)-2-methylbut-2-enoyl-CoA + reduced [electron-transfer flavoprotein] [RHEA:48256]
  (2R)-2-methylbutanoyl-CoA + oxidized [electron-transfer flavoprotein] + H(+) => ethylacryloyl-CoA + reduced [electron-transfer flavoprotein] [RHEA:65296]
  2-methylpropanoyl-CoA + oxidized [electron-transfer flavoprotein] + H(+) => 2-methylpropenoyl-CoA + reduced [electron-transfer flavoprotein] [RHEA:44180]
  valproyl-CoA + oxidized [electron-transfer flavoprotein] + H(+) => (2E)-2-propylpent-2-enoyl-CoA + reduced [electron-transfer flavoprotein] [RHEA:65344]
  butanoyl-CoA + oxidized [electron-transfer flavoprotein] + H(+) => (2E)-butenoyl-CoA + reduced [electron-transfer flavoprotein] [RHEA:24004]
  hexanoyl-CoA + oxidized [electron-transfer flavoprotein] + H(+) => (2E)-hexenoyl-CoA + reduced [electron-transfer flavoprotein] [RHEA:43464]
  Cofactors: FAD
  Location: Mitochondrion matrix
  Evidence for the pathway: by similarity
Member: Very long-chain specific acyl-CoA dehydrogenase, mitochondrial, gene Acadvl, UniProt P50544, EC 1.3.8.9, 1.3.8.8
  a long-chain 2,3-saturated fatty acyl-CoA + oxidized [electron-transfer flavoprotein] + H(+) => a long-chain (2E)-enoyl-CoA + reduced [electron-transfer flavoprotein] [RHEA:17721]
  a very-long-chain 2,3-saturated fatty acyl-CoA + oxidized [electron-transfer flavoprotein] + H(+) => a very-long-chain (2E)-enoyl-CoA + reduced [electron-transfer flavoprotein] [RHEA:19181]
  tetracosanoyl-CoA + oxidized [electron-transfer flavoprotein] + H(+) => (2E)-tetracosenoyl-CoA + reduced [electron-transfer flavoprotein] [RHEA:47232]
  docosanoyl-CoA + oxidized [electron-transfer flavoprotein] + H(+) => (2E)-docosenoyl-CoA + reduced [electron-transfer flavoprotein] [RHEA:47228]
  eicosanoyl-CoA + oxidized [electron-transfer flavoprotein] + H(+) => (2E)-eicosenoyl-CoA + reduced [electron-transfer flavoprotein] [RHEA:47236]
  octadecanoyl-CoA + oxidized [electron-transfer flavoprotein] + H(+) => (2E)-octadecenoyl-CoA + reduced [electron-transfer flavoprotein] [RHEA:47240]
  oxidized [electron-transfer flavoprotein] + hexadecanoyl-CoA + H(+) => (2E)-hexadecenoyl-CoA + reduced [electron-transfer flavoprotein] [RHEA:43448]
  tetradecanoyl-CoA + oxidized [electron-transfer flavoprotein] + H(+) => (2E)-tetradecenoyl-CoA + reduced [electron-transfer flavoprotein] [RHEA:47316]
  dodecanoyl-CoA + oxidized [electron-transfer flavoprotein] + H(+) => (2E)-dodecenoyl-CoA + reduced [electron-transfer flavoprotein] [RHEA:47296]
  (13Z)-docosenoyl-CoA + oxidized [electron-transfer flavoprotein] + H(+) => (2E,13Z)-docosadienoyl-CoA + reduced [electron-transfer flavoprotein] [RHEA:83051]
  (11Z)-eicosenoyl-CoA + oxidized [electron-transfer flavoprotein] + H(+) => (2E,11Z)-eicosadienoyl-CoA + reduced [electron-transfer flavoprotein] [RHEA:83055]
  oxidized [electron-transfer flavoprotein] + (9Z)-octadecenoyl-CoA + H(+) => (2E,9Z)-octadecadienoyl-CoA + reduced [electron-transfer flavoprotein] [RHEA:47300]
  (7Z)-hexadecenoyl-CoA + oxidized [electron-transfer flavoprotein] + H(+) => (2E,7Z)-hexadecadienoyl-CoA + reduced [electron-transfer flavoprotein] [RHEA:47432]
  (5Z)-tetradecenoyl-CoA + oxidized [electron-transfer flavoprotein] + H(+) => (2E,5Z)-tetradecadienoyl-CoA + reduced [electron-transfer flavoprotein] [RHEA:47448]
  (11Z)-octadecenoyl-CoA + oxidized [electron-transfer flavoprotein] + H(+) => (2E,11Z)-octadecadienoyl-CoA + reduced [electron-transfer flavoprotein] [RHEA:83023]
  (9Z)-hexadecenoyl-CoA + oxidized [electron-transfer flavoprotein] + H(+) => (2E,9Z)-hexadecadienoyl-CoA + reduced [electron-transfer flavoprotein] [RHEA:47304]
  (7Z)-tetradecenoyl-CoA + oxidized [electron-transfer flavoprotein] + H(+) => (2E,7Z)-tetradecadienoyl-CoA + reduced [electron-transfer flavoprotein] [RHEA:82939]
  (5Z)-dodecenoyl-CoA + oxidized [electron-transfer flavoprotein] + H(+) => (2E,5Z)-dodecadienoyl-CoA + reduced [electron-transfer flavoprotein] [RHEA:82951]
  (6Z)-hexadecenoyl-CoA + oxidized [electron-transfer flavoprotein] + H(+) => (2E,6Z)-hexadecadienoyl-CoA + reduced [electron-transfer flavoprotein] [RHEA:83155]
  (4Z)-tetradecenoyl-CoA + oxidized [electron-transfer flavoprotein] + H(+) => (2E,4Z)-tetradecadienoyl-CoA + reduced [electron-transfer flavoprotein] [RHEA:83159]
  (6Z)-octadecenoyl-CoA + oxidized [electron-transfer flavoprotein] + H(+) => (2E,6Z)-octadecadienoyl-CoA + reduced [electron-transfer flavoprotein] [RHEA:83207]
  (4Z)-hexadecenoyl-CoA + oxidized [electron-transfer flavoprotein] + H(+) => (2E,4Z)-hexadecadienoyl-CoA + reduced [electron-transfer flavoprotein] [RHEA:83223]
  (11Z)-docosenoyl-CoA(4-) + oxidized [electron-transfer flavoprotein] + H(+) => (2E,11Z)-docosadienoyl-CoA + reduced [electron-transfer flavoprotein] [RHEA:83291]
  (9Z)-eicosenoyl-CoA + oxidized [electron-transfer flavoprotein] + H(+) => (2E,9Z)-eicosadienoyl-CoA + reduced [electron-transfer flavoprotein] [RHEA:83335]
  (7Z)-octadecenoyl-CoA + oxidized [electron-transfer flavoprotein] + H(+) => (2E,7Z)-octadecadienoyl-CoA + reduced [electron-transfer flavoprotein] [RHEA:83371]
  (5Z)-hexadecenoyl-CoA + oxidized [electron-transfer flavoprotein] + H(+) => (2E,5Z)-hexadecadienoyl-CoA + reduced [electron-transfer flavoprotein] [RHEA:83387]
  (9Z,12Z)-octadecadienoyl-CoA + oxidized [electron-transfer flavoprotein] + H(+) => (2E,9Z,12Z)-octadecatrienoyl-CoA + reduced [electron-transfer flavoprotein] [RHEA:48188]
  (7Z,10Z)-hexadecadienoyl-CoA + oxidized [electron-transfer flavoprotein] + H(+) => (2E,7Z,10Z)-hexadecatrienoyl-CoA + reduced [electron-transfer flavoprotein] [RHEA:84463]
  (5Z,8Z)-tetradecadienoyl-CoA + oxidized [electron-transfer flavoprotein] + H(+) => (2E,5Z,8Z)-tetradecatrienoyl-CoA + reduced [electron-transfer flavoprotein] [RHEA:84467]
  (6Z)-dodecenoyl-CoA + oxidized [electron-transfer flavoprotein] + H(+) => (2E,6Z)-dodecadienoyl-CoA + reduced [electron-transfer flavoprotein] [RHEA:84471]
  (4Z)-decenoyl-CoA(4-) + oxidized [electron-transfer flavoprotein] + H(+) => (2E,4Z)-decadienoyl-CoA + reduced [electron-transfer flavoprotein] [RHEA:84475]
  (9Z,12Z,15Z)-octadecatrienoyl-CoA + oxidized [electron-transfer flavoprotein] + H(+) => (2E,9Z,12Z,15Z)-octadecatetraenoyl-CoA + reduced [electron-transfer flavoprotein] [RHEA:84595]
  (7Z,10Z,13Z)-hexadecatrienoyl-CoA + oxidized [electron-transfer flavoprotein] + H(+) => (2E,7Z,10Z,13Z)-hexadecatetraenoyl-CoA + reduced [electron-transfer flavoprotein] [RHEA:84599]
  (5Z,8Z,11Z)-tetradecatrienoyl-CoA + oxidized [electron-transfer flavoprotein] + H(+) => (2E,5Z,8Z,11Z)-tetradecatetraenoyl-CoA + reduced [electron-transfer flavoprotein] [RHEA:84603]
  (6Z,9Z)-dodecadienoyl-CoA + oxidized [electron-transfer flavoprotein] + H(+) => (2E,6Z,9Z)-dodecatrienoyl-CoA + reduced [electron-transfer flavoprotein] [RHEA:84607]
  (4Z,7Z)-decadienoyl-CoA + oxidized [electron-transfer flavoprotein] + H(+) => (2E,4Z,7Z)-decatrienoyl-CoA + reduced [electron-transfer flavoprotein] [RHEA:84611]
  (6Z,9Z,12Z)-octadecatrienoyl-CoA + oxidized [electron-transfer flavoprotein] + H(+) => (2E,6Z,9Z,12Z)-octadecatetraenoyl-CoA + reduced [electron-transfer flavoprotein] [RHEA:84619]
  (4Z,7Z,10Z)-hexadecatrienoyl-CoA + oxidized [electron-transfer flavoprotein] + H(+) => (2E,4Z,7Z,10Z)-hexadecatetraenoyl-CoA + reduced [electron-transfer flavoprotein] [RHEA:84623]
  (6Z,9Z,12Z,15Z)-octadecatetraenoyl-CoA + oxidized [electron-transfer flavoprotein] + H(+) => (2E,6Z,9Z,12Z,15Z)-octadecapentaenoyl-CoA + reduced [electron-transfer flavoprotein] [RHEA:85107]
  (4Z,7Z,10Z,13Z)-hexadecatetraenoyl-CoA + oxidized [electron-transfer flavoprotein] + H(+) => (2E,4Z,7Z,10Z,13Z)-hexadecapentaenoyl-CoA + reduced [electron-transfer flavoprotein] [RHEA:85123]
  Cofactors: FAD
  Location: Mitochondrion inner membrane; Peripheral membrane protein
  Evidence for the pathway: by similarity
Member: (3R)-3-hydroxyacyl-CoA dehydrogenase, gene Hsd17b8, UniProt P50171, EC 1.1.1.n12, 1.1.1.62, 1.1.1.239
  a (3R)-3-hydroxyacyl-CoA + NAD(+) => a 3-oxoacyl-CoA + NADH + H(+) [RHEA:32711]
  17beta-estradiol + NAD(+) <=> estrone + NADH + H(+) [RHEA:24612] PMID:9712896
  testosterone + NAD(+) => androst-4-ene-3,17-dione + NADH + H(+) [RHEA:14929] PMID:9712896
  17beta-hydroxy-5alpha-androstan-3-one + NAD(+) => 5alpha-androstan-3,17-dione + NADH + H(+) [RHEA:41992] PMID:9712896
  Location: Mitochondrion matrix
  Function: Required for the solubility and assembly of the heterotetramer 3-ketoacyl-[acyl carrier protein] (ACP) reductase functional complex (KAR or KAR1) that forms part of the mitochondrial fatty acid synthase (mtFAS). Alpha-subunit of the KAR complex, acts as scaffold protein, required for the stability of carbonyl reductase type-4 (CBR4, beta-subunit of the KAR complex) and for its 3-ketoacyl-ACP reductase activity, thereby participating in mitochondrial fatty acid biosynthesis. Catalyzes the NAD-dependent conversion of (3R)-3-hydroxyacyl-CoA into 3-ketoacyl-CoA (3-oxoacyl-CoA) with no chain length preference, this enzymatic activity is not needed for the KAR function. Prefers (3R)-3-hydroxyacyl-CoA over (3S)-3-hydroxyacyl-CoA and displays enzymatic activity only in the presence of NAD(+)(H). Cooperates with enoyl-CoA hydratase 1 in mitochondria, together they constitute an alternative route to the auxiliary enzyme pathways for the breakdown of Z-PUFA (cis polyunsaturated fatty acid) enoyl-esters (By similarity). NAD-dependent 17-beta-hydroxysteroid dehydrogenase with highest activity towards estradiol. It efficiently catalyzes the oxidation of estradiol (E2), testosterone, and dihydrotestosterone. Primarily an oxidative enzyme, it can switch to a reductive mode determined in the appropriate physiologic milieu and catalyze the reduction of estrone (E1) to form biologically active estradiol (E2) (PubMed:9712896).
  Evidence for the pathway: by similarity
